Organism: Chelativorans sp. (strain BNC1)

Sub-pathway: sn-glycerol 3-phosphate from glycerol
Step 1 of 1: Glycerol kinase, gene glpK (Meso_1598), UniProt Q11HY2, EC 2.7.1.30
  glycerol + ATP = sn-glycerol 3-phosphate + ADP + H(+) [RHEA:21644]
  Regulation: Inhibited by fructose 1,6-bisphosphate (FBP).
  Evidence for the pathway: by sequence model

Pathway: glycerol degradation via glycerol kinase pathway (polyol metabolism) in Chelativorans sp. (strain BNC1).
